MNXR203100: reaction in the MetaNetX namespace

Reaction: UDP (MNXM1102128) + 20-O-(beta-D-glucuronosyl)-(5Z,8Z,11Z,14Z)-eicosatetraenoate (MNXM1411640) + H(+) (MNXM1) = UDP-alpha-D-glucuronate (MNXM1104890) + 20-hydroxy-(5Z,8Z,11Z,14Z)-eicosatetraenoate (MNXM732711)
Mass and charge balanced.
Compounds:
- UDP (MNXM1102128; chebi:58223), C9H11N2O12P2, charge -3, SMILES O=C1C=CN([C@@H]2O[C@H](COP(=O)([O-])OP(=O)([O-])[O-])[C@@H](O)[C@H]2O)C(=O)N1
- 20-O-(beta-D-glucuronosyl)-(5Z,8Z,11Z,14Z)-eicosatetraenoate (MNXM1411640; chebi:231328), C26H38O9, charge -2, SMILES O=C([O-])CCC/C=C\C/C=C\C/C=C\C/C=C\CCCCCO[C@@H]1O[C@H](C(=O)[O-])[C@@H](O)[C@H](O)[C@H]1O
- H(+) (MNXM1; mnx:PROTON), H, charge 1, SMILES [H+]
- UDP-alpha-D-glucuronate (MNXM1104890; chebi:58052), C15H19N2O18P2, charge -3, SMILES O=C1C=CN([C@@H]2O[C@H](COP(=O)([O-])OP(=O)([O-])O[C@H]3O[C@H](C(=O)[O-])[C@@H](O)[C@H](O)[C@H]3O)[C@@H](O)[C@H]2O)C(=O)N1
- 20-hydroxy-(5Z,8Z,11Z,14Z)-eicosatetraenoate (MNXM732711; chebi:76624), C20H31O3, charge -1, SMILES O=C([O-])CCC/C=C\C/C=C\C/C=C\C/C=C\CCCCCO

The same reaction in each source database:
- Rhea 79927: 20-hydroxy-(5Z,8Z,11Z,14Z)-eicosatetraenoate + UDP-alpha-D-glucuronate = 20-O-(beta-D-glucuronosyl)-(5Z,8Z,11Z,14Z)-eicosatetraenoate + UDP + H(+)
